Schematic diagram illustrating the enriched metabolic pathways of I
The influence of combined carbon and nitrogen application on the growth and metabolism of Ilex rotunda. Daoliang Yan, et al. BMC Plant Biol. 2026;26(NA). PMC13181908, F16

Schematic diagram illustrating the enriched metabolic pathways of I. rotunda between different treatment groups. A CK vs N2KG1. B CK vs N2KG2
